EC 3.1.1.67: fatty-acyl-ethyl-ester synthase (BRENDA)
BRENDA pathways: lipid metabolism
KEGG pathways: Glycerolipid metabolism

Mogelson, S.; Lange, L.G. Nonoxidative ethanol metabolism in rabbit myocardium: purification to homogeneity of fatty acyl ethyl ester synthase (1984), Biochemistry, 23, 4075-4081.
Organisms: Oryctolagus cuniculus
Natural substrates and products: fatty acid + ethanol -> fatty acyl ethyl ester + H2O (catalyzes fatty acyl ethyl ester synthesis independently of coenzyme A and ATP); fatty acid + ethanol -> fatty acyl ethyl ester + H2O (production of a nonoxidative metabolite of ethanol that accumulates in vivo with potentially toxic effects)
Substrates and products: arachidonate + ethanol -> ethyl arachidonate + H2O (18.3% of the activity with linoleate); fatty acid + ethanol -> fatty acyl ethyl ester + H2O (enzyme specificity); linoleate + ethanol -> ethyl linoleate + H2O (highest activity); no hydrolysis of cholesteryl oleate; oleate + 1-butanol -> 1-butyl oleate + H2O (63.2% of the activity with 1-propanol); oleate + 1-propanol -> 1-propyl oleate + H2O (highest activity with 1-propanol); oleate + ethanol -> ethyl oleate + H2O (79.1% of the activity with linoleate, 81.6% of the activity with 1-propanol); oleate + methanol -> methyl oleate + H2O (74.7% of the activity with 1-propanol); palmitate + ethanol -> ethyl palmitate + H2O (7.3% of the activity with linoleate); stearate + ethanol -> ethyl stearate + H2O (1.6% of the activity with linoleate)
Inhibitors (-): 1-butanol (at concentrations greater than 5times Km); 1-propanol (at concentrations greater than 5times Km); albumin
KM: 0.2 mM for oleate (pH 7.2, 37°C); 0.2 mM for palmitate (pH 7.2, 37°C); 0.2 mM for linoleate (pH 7.2, 37°C); 0.2 mM for stearate (pH 7.2, 37°C); 0.2 mM for arachidonate (pH 7.2, 37°C, presence of ethanol); 70 mM for 1-butanol (pH 7.2, 37°C, cosubstrate oleate); 530 mM for 1-propanol (pH 7.2, 37°C, cosubstrate oleate); 1100 mM for ethanol (pH 7.2, 37°C, cosubstrate oleate); 1300 mM for methanol (pH 7.2, 37°C, cosubstrate oleate, value above)
Specific activity: 0.0112 µmol/min/mg (pH 7.2, 37°C)
Localisation: soluble
Source tissue: heart (ventricular myocardium); myocardium (ventricular)
Subunits: dimer (2 * 26000, SDS-PAGE)
Molecular weight: 26000 Da (2 * 26000, SDS-PAGE); 50000 Da (gel filtration under nondenaturing conditions)
pH optimum: 7.2 (assay at)
Temperature optimum: 37 °C (assay at)
Purification: 5400fold

Mogelson, S.; Pieper, S.J.; Kinnunen, P.M.; Lange, L.G. Partial purification and product characterization of fatty acid ethyl ester synthases in rabbit myocardium (1984), Biochim. Biophys. Acta, 798, 144-148.
Organisms: Oryctolagus cuniculus
Natural substrates and products: fatty acid + ethanol -> fatty acyl ethyl ester + H2O (myocardial nonoxidative ethanol metabolism, metabolism of fatty acids independent of coenzyme A)
Substrates and products: fatty acid + ethanol -> fatty acyl ethyl ester + H2O; oleate + ethanol -> ethyl oleate + H2O
KM: 650 mM for ethanol (pH 7.2, 37°C, minor cytosolic enzyme activity); 750 mM for ethanol (pH 7.2, 37°C, major cytosolic enzyme activity)
Localisation: cytosol; soluble
Source tissue: heart (ventricular myocardium); myocardium (ventricular); myocardium (2 enzymes accounting for 19% and 81% of the total fatty acid ethyl ester synthetic capability)
pH optimum: 7.2 (assay at)
Temperature optimum: 37 °C (assay at)
Purification: partial, separation of 2 cytosolic enzymes: 26fold and 30fold

Mogelson, S.; Pieper, S.J.; Lange, L.G. Thermodynamic bases for fatty acid ethyl ester synthase catalyzed esterification of free fatty acid with ethanol and accumulation of fatty acid ethyl esters (1984), Biochemistry, 23, 4082-4087.
Organisms: Oryctolagus cuniculus
Substrates and products: fatty acid + ethanol -> fatty acyl ethyl ester + H2O; oleate + ethanol -> ethyl oleate + H2O (equilibrium data; product: product accumulates in an organic phase)
KM: thermodynamic parameters relevant to the kinetics and equilibria of the reaction
kcat: 0.024 s-1 for oleate (pH 7.2, 20°C, formation of ethyl oleate); 0.04 s-1 for oleate (pH 7.2, 30°C, formation of ethyl oleate); 0.06 s-1 for oleate (pH 7.2, 37°C, formation of ethyl oleate)
Specific activity: 0.0003 µmol/min/mg (pH 7.2, 37°C)
Localisation: cytosol
Source tissue: heart (myocardium); myocardium
pH optimum: 7.2 (assay at)
Temperature optimum: 37 °C (assay at)

Bora, P.S.; Spilburg, C.A.; Lange, L.G. Purification to homogeneity and characterization of major fatty acid ethyl ester synthase from human myocardium (1989), FEBS Lett., 258, 236-239.
Organisms: Homo sapiens
Natural substrates and products: fatty acid + ethanol -> fatty acyl ethyl ester + H2O (nonoxidative ethanol metabolism)
Substrates and products: arachidonate + ethanol -> ethyl arachidonate + H2O (50% of the rate with oleate); fatty acid + ethanol -> fatty acyl ethyl ester + H2O; linoleate + ethanol -> ethyl linoleate + H2O (65% of the rate with oleate); oleate + ethanol -> ethyl oleate + H2O (highest activity); palmitate + ethanol -> ethyl palmitate + H2O (20% of the rate with oleate); stearate + ethanol -> ethyl stearate + H2O (22% of the rate with oleate)
KM: 0.12 mM for stearate (pH 7.2); 0.13 mM for arachidonate (pH 7.2); 0.18 mM for palmitate (pH 7.2); 0.2 mM for linoleate (pH 7.2); 0.22-0.23 mM for oleate (pH 7.2)
Specific activity: 0.04433 µmol/min/mg (major enzyme form)
Localisation: cytosol; soluble
Source tissue: heart (ventricular myocardium); myocardium (ventricular)
Subunits: dimer (2 * 26000, SDS-PAGE)
Molecular weight: 26000 Da (2 * 26000, SDS-PAGE); 54000 Da (gel filtration under nondenaturing conditions)
pH optimum: 7.2 (assay at)
Purification: 8867fold, major enzyme form, synthase I

Riley, D.J.S.; Kyger, E.M.; Spilburg, C.A.; Lange, L.G. Pancreatic cholesterol esterases. 2. Purification and characterization of human pancreatic fatty acid ethyl ester synthase (1990), Biochemistry, 29, 3848-3852.
Organisms: Homo sapiens
Natural substrates and products: fatty acid + ethanol -> fatty acyl ethyl ester + H2O (important pathway for the metabolism of ingested ethanol, involved in the metabolism of fatty acids, triglycerides and ethanol)
Substrates and products: arachidonate + ethanol -> ethyl arachidonate + H2O (16.7% of the rate with oleate or linoleate); fatty acid + ethanol -> fatty acyl ethyl ester + H2O; linoleate + ethanol -> ethyl linoleate + H2O (at the same rate as with oleate); enzyme has triglyceride lipase activity and also cleaves triglycerides, e.g. triolein, pancreatic fatty acid ethyl ester synthase and triglyceride lipase are likely the same enzymes; enzyme contains a specific heparin-binding site; oleate + ethanol <=> ethyl oleate + H2O (ethyl oleate synthesis to hydrolysis ratio of 80:1, at the same rate as with linoleate); palmitate + ethanol -> ethyl palmitate + H2O (12.5% of the rate with oleate or linoleate); stearate + ethanol -> ethyl stearate + H2O (4.2% of the rate with oleate or linoleate); triolein + H2O -> ? (hydrolyzes triglycerides, e.g. triolein, 1.25% of the rate of ethyl oleate or ethyl linoleate synthesis)
Activators (+): Colipase (stimulates hydrolysis of triglycerides, e.g. triolein)
Inhibitors (-): NaCl (inhibits hydrolysis of triglycerides, e.g. triolein)
Specific activity: 0.04 µmol/min/mg (pH 7.2, 37°C)
Localisation: cytosol
Source tissue: pancreas
Subunits: monomer (1 * 52000, SDS-PAGE)
Molecular weight: 50000-55000 Da (gel filtration); 52000 Da (1 * 52000, SDS-PAGE)
pH optimum: 7.2 (assay at)
Temperature optimum: 37 °C (assay at)
Purification: 1200fold

Sharma, R.; Gupta, S.; Singhal, S.S.; Ahmad, H.; Haque, A.; Awasthi, Y.C. Independent segregation of glutathione S-transferase and fatty acid ethyl ester synthase from pancreas and other human tissues (1991), Biochem. J., 275, 507-513.
Organisms: Homo sapiens
Substrates and products: fatty acid + ethanol -> fatty acyl ethyl ester + H2O; FAEES has no glutathione S-transferase activity towards 1-chloro-2,4-dinitrobenzene and a number of other electrophilic substrates; oleate + ethanol -> ethyl oleate + H2O
Source tissue: brain; heart; liver; lung; muscle; pancreas (several isoenzymes are present)
Subunits: x * 52000, pancreatic FAEES, SDS-PAGE
Molecular weight: 52000 Da (x * 52000, pancreatic FAEES, SDS-PAGE)
pH optimum: 7.2 (assay at)
Temperature optimum: 37 °C (assay at)
Purification: from pancreas

Tsujita, T.; Okuda, H. Fatty acid ethyl ester synthase in rat adipose tissue and its relationship to carboxylesterase (1992), J. Biol. Chem., 267, 23489-23494.
Organisms: Rattus norvegicus
Protein: Wistar rats weighing 300-400 g
Natural substrates and products: fatty acid + ethanol -> fatty acyl ethyl ester + H2O (enzyme contributes to the nonoxidative ethanol metabolism in various organs); fatty acid + ethanol -> fatty acyl ethyl ester + H2O (production of a nonoxidative metabolite of ethanol that accumulates in vivo with potentially toxic effects)
Substrates and products: fatty acid + ethanol -> fatty acyl ethyl ester + H2O (substrate specificity); monoacylglycerol + H2O -> fatty acid + glycerol (hydrolysis, susceptibilities of substrates increase with decreasing acyl chain length of the fatty acid moiety); FAEES is associated with carboxylesterase in adipose tissue; oleate + ethanol <=> ethyl oleate + H2O (ethyl oleate-hydrolyzing activity is about one-eighth of the synthesizing activity); triacylglycerol + H2O -> ? (hydrolysis, susceptibilities of substrates increase with decreasing acyl chain length of the fatty acid moiety); triolein + H2O -> ?
Inhibitors (-): diisopropylfluorophosphate (0.001 mM, 50% inhibition after 10 min preincubation at 37°C)
KM: 0.71 mM for ethanol (cosubstrate oleate)
Specific activity: 0.015 µmol/min/mg (pH 7, 37°C)
Source tissue: adipose tissue; liver; lung; not: kidney; testis
Subunits: x * 60000, SDS-PAGE
Molecular weight: 60000 Da (x * 60000, SDS-PAGE)
pH optimum: 7 (optimum and assay at)
Temperature optimum: 37 °C (assay at)
Purification: from adipose tissue, 2 enzyme forms

Bora, P.S.; Bora, N.S.; Wu, X.; Lange, L.G. Molecular cloning, sequencing, and expression of human myocardial fatty acid ethyl ester synthase-III cDNA (1991), J. Biol. Chem., 266, 16774-16777.
Organisms: Homo sapiens
Protein: FAEES-III
Natural substrates and products: fatty acid + ethanol -> fatty acyl ethyl ester + H2O (nonoxidative ethanol metabolism)
Substrates and products: fatty acid + ethanol -> fatty acyl ethyl ester + H2O; recombinant myocardial FAEES-III has also significant GST activity
Source tissue: heart (myocardium); heart (FAEES-III mRNA expression); liver (FAEES-III mRNA expression); myocardium (FAEES-III, one of 3 human myocardial forms); placenta (FAEES-III mRNA expression)
Subunits: x * 23307, FAEES-III, calculated from the amino acid sequence; x * 24000, FAEES-III, SDS-PAGE
Molecular weight: 23307 Da (x * 23307, FAEES-III, calculated from the amino acid sequence); 24000 Da (x * 24000, FAEES-III, SDS-PAGE)
pI: 4.9 (myocardial FAEES-III)
Cloning: cDNA encoding FAEES-III is cloned from heart, sequenced and expressed in MCF-7 and COS-7 cells, 210 amino acid sequence

Mericle, K.A.; Kaphalia, B.S.; Ansari, G.A.S. Differential inhibition of hepatic, pancreatic, and plasma fatty acid ethyl ester synthase by tri-o-tolyl phosphate in rats (2002), Toxicol. Appl. Pharmacol., 179, 119-125.
Organisms: Rattus norvegicus
Substrates and products: fatty acid + ethanol -> fatty acyl ethyl ester + H2O; oleate + ethanol -> ethyl oleate + H2O; oleate + methanol -> methyl oleate + H2O
Inhibitors (-): tri-o-tolyl phosphate (differential inhibition of hepatic, pancreatic and plasma FAEES, no inhibition of pancreatic FAEES activity)
Source tissue: liver; pancreas; plasma
Subunits: x * 60000, FAEES from liver, Western blot analysis; x * 84000, FAEES from plasma, Western blot analysis
Molecular weight: 60000 Da (x * 60000, FAEES from liver, Western blot analysis); 84000 Da (x * 84000, FAEES from plasma, Western blot analysis)

Treloar, T.; Madden, L.J.; Winter, J.S.; Smith, J.L.; de Jersey, J. Fatty acid ethyl ester synthesis by human liver microsomes (1996), Biochim. Biophys. Acta, 1299, 160-166.
Organisms: Homo sapiens
Substrates and products: fatty acid + ethanol -> fatty acyl ethyl ester + H2O; oleate + ethanol -> ethyl oleate + H2O
Specific activity: 0.011-0.012 µmol/min/mg (liver microsomal FAEES activity, at 100 mM ethanol); 0.025-0.026 µmol/min/mg (liver cytosolic FAEES activity, at 100 mM ethanol)
Localisation: cytosol; microsome
Source tissue: liver
pH optimum: 7.5 (assay at)

Heith, A.M.; Morse, C.R.; Tsujita, T.; Volpacelli, S.A.; Flood, J.G.; Laposata, M. Fatty acid ethyl ester synthase catalyzes the esterification of ethanol to cocaine (1995), Biochem. Biophys. Res. Commun., 208, 549-554.
Organisms: Homo sapiens
Natural substrates and products: cocaine + ethanol -> cocaethylene + methanol (enzyme may be responsible for a portion of cocaethylene synthesis in vivo; product: product enhances cocaine toxicity); fatty acid + ethanol -> fatty acyl ethyl ester + H2O (enzyme is present selectively in the organs damaged by ethanol abuse; product: responsible for the formation of FAEE, which are mediators of ethanol-induced organ damage)
Substrates and products: cocaine + ethanol -> cocaethylene + methanol; fatty acid + ethanol -> fatty acyl ethyl ester + H2O; oleate + ethanol -> ethyl oleate + H2O; p-nitrophenyl butyrate + H2O -> butyrate + p-nitrophenol (hydrolysis)
Source tissue: duodenum (only FAEES activity, no cocaethylene synthase activity); lung; muscle; spleen
Temperature optimum: 37 °C (assay at)
Application: medicine (enzyme is responsible for the formation of fatty acid ethyl esters, which are mediators of ethanol-induced organ damage)

Aleryani, S.; Kabakibi, A.; Cluette-Brown, J.; Laposata, M. Fatty acid ethyl ester synthase, an enzyme for nonoxidative ethanol metabolism, is present in serum after liver and pancreatic injury (1996), Clin. Chem., 42, 24-27.
Organisms: Homo sapiens
Natural substrates and products: fatty acid + ethanol -> fatty acyl ethyl ester + H2O (patients with liver or pancreatic disease release FAEE synthase into their plasma permitting nonoxidative ethanol metabolism in the plasma; product: responsible for the formation of FAEE, which are mediators of ethanol-induced organ damage)
Substrates and products: arachidonate + ethanol -> ethyl arachidonate + H2O; fatty acid + ethanol -> fatty acyl ethyl ester + H2O; oleate + ethanol -> ethyl oleate + H2O; palmitate + ethanol -> ethyl palmitate + H2O; stearate + ethanol -> ethyl stearate + H2O
Localisation: cytosol (both cytosolic and membrane-bound); membrane (both cytosolic and membrane-bound)
Source tissue: erythrocyte (substantially lower activity in erythrocytes than in leukocytes); leukocyte (substantially lower activity in erythrocytes than in leukocytes); liver (highest activity in liver and pancreas); pancreas (highest activity in liver and pancreas); plasma (low activity in normal plasma samples, patients with liver or pancreatic disease release FAEE synthase into their plasma)
Temperature optimum: 37 °C (assay at)
Application: medicine (enzyme is responsible for the formation of fatty acid ethyl esters, which are mediators of ethanol-induced organ damage); medicine (patients with liver or pancreatic disease release FAEE synthase into their plasma)

Kaphalia, B.S.; Ansari, G.A.S. Purification and characterization of rat hepatic microsomal low molecular weight fatty acid ethyl ester synthase and its relationship to carboxylesterases (2001), J. Biochem. Mol. Toxicol., 15, 165-171.
Organisms: Rattus norvegicus
Substrates and products: fatty acid + ethanol -> fatty acyl ethyl ester + H2O; structural and functional relationship to hepatic microsomal carboxylesterases, low molecular weight FAEE synthase activity most probably is expressed by various isozymes of hepatic microsomal carboxylesterases, which are also involved in the biotransformation of xenobiotic alcohols and amines, the LMW protein fraction also exhibits fatty acid 2-chloroethyl ester synthase and p-nitrophenyl acetate-hydrolyzing activity
Specific activity: 0.0111 µmol/min/mg (60 kDa low molecular weight protein from liver microsomes with pI 5.3); 0.0115 µmol/min/mg (60 kDa low molecular weight protein from liver microsomes with pI 6.5); 0.0125 µmol/min/mg (60 kDa low molecular weight protein from liver microsomes with pI 5.0); 0.0133 µmol/min/mg (60 kDa low molecular weight protein from liver microsomes with pI 5.6); 0.035 µmol/min/mg (60 kDa low molecular weight protein from liver microsomes with pI 5.8)
Localisation: microsome (180 kDa high molecular weight major protein fraction and 60 kDa low molecular weight minor protein fraction in liver microsomes with FAEES activity)
Source tissue: liver (180 kDa high molecular weight major protein fraction and 60 kDa low molecular weight minor protein fraction in liver microsomes with FAEES activity)
Subunits: monomer (1 * 60000, low molecular weight minor protein fraction, SDS-PAGE); trimer (3 * 60000, high molecular weight major protein fraction, SDS-PAGE)
Molecular weight: 60000 Da (low molecular weight minor protein fraction in liver microsomes with FAEES activity, gel filtration); 180000 Da (high molecular weight major protein fraction in liver microsomes with FAEES activity, gel filtration)
pI: 5 (one of five 60 kDa low molecular weight proteins in liver microsomes with FAEES activity, isoelectric focusing); 5.3 (one of five 60 kDa low molecular weight proteins in liver microsomes with FAEES activity, isoelectric focusing); 5.6-5.9 (one of five 60 kDa low molecular weight proteins in liver microsomes with FAEES activity, isoelectric focusing); 5.8 (one of five 60 kDa low molecular weight proteins in liver microsomes with FAEES activity, isoelectric focusing); 6.5 (one of five 60 kDa low molecular weight proteins in liver microsomes with FAEES activity, isoelectric focusing)
Purification: 5 distinct 60 kDa low molecular weight proteins, 10.2-32.5fold; from liver microsomes, 180 kDa high molecular weight major protein fraction and 60 kDa low molecular weight minor protein fraction

Kaphalia, B.S.; Green, S.M.; Ansari, G.A.S. Fatty acid ethyl and methyl ester synthases, and fatty acid anilide synthase in HepG2 and AR42J cells: Interrelationships and inhibition by tri-o-tolyl phosphate (1999), Toxicol. Appl. Pharmacol., 159, 134-141.
Organisms: Homo sapiens, Rattus norvegicus
Substrates and products: fatty acid + ethanol -> fatty acyl ethyl ester + H2O [Homo sapiens, Rattus norvegicus]; the enzyme responsible for the fatty acid ethyl ester, fatty acid methyl ester or fatty acid anilide synthesizing activities is most probably carboxylesterase in Hep-G2 cells [Homo sapiens]; oleate + aniline -> oleyl anilide + H2O (methanol is a better substrate than ethanol and aniline) [Homo sapiens, Rattus norvegicus]; oleate + ethanol -> ethyl oleate + H2O (methanol is a better substrate than ethanol and aniline) [Homo sapiens, Rattus norvegicus]; oleate + methanol -> methyl oleate + H2O (methanol is a better substrate than ethanol and aniline) [Homo sapiens, Rattus norvegicus]
Inhibitors (-): no inhibition of FAEE, FAME or fatty acid anilide synthesizing activities in AR42J cells by tri-o-tolyl phosphate [Rattus norvegicus]; tri-o-tolyl phosphate (0.0025 mM, 86-90% inhibition, Hep-G2 cells) [Homo sapiens]; tri-o-tolyl phosphate [Rattus norvegicus]
Source tissue: AR42J cell (rat pancreatic tumor cell line) [Rattus norvegicus]; Hep-G2 cell (human hepatoblastoma cell line) [Homo sapiens]; the enzyme responsible for FAEE, FAME or fatty acid anilide synthesizing activities is most probably carboxylesterase in Hep-G2 cells and is structurally and functionally different from that present in AR42J cells, i.e. hepatic FAEES is structurally and functionally different from that of pancreas [Homo sapiens, Rattus norvegicus]
pH optimum: 7.4 (assay at) [Homo sapiens, Rattus norvegicus]
Temperature optimum: 37 °C (assay at) [Homo sapiens, Rattus norvegicus]

Diczfalusy, M.A.; Björkhem, I.; Einarsson, C.; Hillebrant, C.G.; Alexson, S.E.H. Characterization of enzymes involved in formation of ethyl esters of long-chain fatty acids in humans (2001), J. Lipid Res., 42, 1025-1032.
Organisms: Homo sapiens
Natural substrates and products: fatty acid + ethanol -> fatty acyl ethyl ester + H2O (product: responsible for the formation of FAEE, which are mediators of ethanol-induced organ damage)
Substrates and products: fatty acid + ethanol -> fatty acyl ethyl ester + H2O; FAEE synthase and carboxylesterase activities in liver and pancreas are possibly due to the same protein, that is, carboxylesterase ES-10, which is responsible for the hydrolysis of ethyl palmitate in liver microsomes; palmitate + ethanol -> ethyl palmitate + H2O (synthesis of ethyl palmitate is maximal at 0.2-0.4 mM palmitate)
Specific activity: 0.0028 µmol/min/mg (pH 7.4, 37°C, liver microsomes)
Localisation: microsome (liver, at the lumenal side)
Source tissue: adipose tissue (low activity); duodenum (mucosa, low activity); gall bladder; gastric mucosa (ventricular, low activity); heart (low activity); liver (highest activity in liver, followed by pancreas); lung; not in serum; pancreas (highest activity in liver, followed by pancreas)
Temperature optimum: 37 °C (assay at)

Bora, P.S.; Miller, D.D.; Chaitman, B.R. Mutagenesis and characterization of specific residues in fatty acid ethyl ester synthase: A gene for alcohol-induced cardiomyopathy (1998), Mol. Cell. Biochem., 180, 111-115.
Organisms: Homo sapiens
Protein: FAEES-III
Reaction and mechanism: a long-chain-fatty-acyl ethyl ester + H2O = a long-chain-fatty acid + ethanol (mechanism)
Natural substrates and products: FAEES-III metabolizes both ethanol and carcinogens
Substrates and products: fatty acid + ethanol -> fatty acyl ethyl ester + H2O; FAEES-III also catalyzes the glutathione S-transferase reaction
Specific activity: 0.0006 µmol/min/mg (native FAEES-III and mutants G32Q, C39W, H72S)
Variants: C39W (mutation does not affect FAEES activity); G32Q (mutation does not affect FAEES activity); H72S (mutation does not affect FAEES activity, less than 9% of control glutathione S-transferase activity)
Subunits: x * 26000, FAEES-III, immunoblot analysis
Molecular weight: 26000 Da (x * 26000, FAEES-III, immunoblot analysis)
Cloning: native and mutant forms of FAEES-III cDNA are cloned and expressed in COS-7 cells

Kaphalia, B.S.; Fritz, R.R.; Ansari, G.A.S. Purification and characterization of rat liver microsomal fatty acid ethyl and 2-chloroethyl ester synthase and their relationship with carboxylesterase (pI 6.1) (1997), Chem. Res. Toxicol., 10, 211-218.
Organisms: Rattus norvegicus
Protein: male sprague-dawley rats
Natural substrates and products: 180 kDa high molecular weight protein from liver microsomes, involved in the biosynthesis of long-chain fatty acid esters of xenobiotic alcohols
Substrates and products: cholesteryl oleate + H2O => oleate + cholesterol (180 kDa high molecular weight protein, only hydrolysis, no synthetic activity for cholesterol oleate); fatty acid + 2-chloroethanol -> fatty acyl 2-chloroethyl ester + H2O (long-chain fatty acids, 180 kDa high molecular weight protein); fatty acid + ethanol -> fatty acyl ethyl ester + H2O (long-chain fatty acids); FAEES, 2-chloroethyl ester synthase and carboxylesterase activities are expressed by the same 180 kDa trimeric protein in liver microsomes, structural similarity with rat hepatic microsomal carboxylesterase; oleate + 2-chloroethanol -> 2-chloroethyl oleate + H2O (180 kDa high molecular weight protein); oleate + ethanol -> ethyl oleate + H2O
Inhibitors (-): diisopropylfluorophosphate (180 kDa high molecular weight protein from liver microsomes)
KM: 0.8 mM for oleate (pH 7.4, 37°C, 180 kDa high molecular weight protein from liver microsomes)
kcat: 0.285 s-1 for oleate (pH 7.4, 37°C, 180 kDa high molecular weight protein from liver microsomes)
Specific activity: 0.0335 µmol/min/mg (pH 7.4, 37°C, 180 kDa high molecular weight protein from liver microsomes, FAEES activity)
Localisation: microsome (180 kDa high molecular weight major protein fraction and 60 kDa low molecular weight minor protein fraction in liver microsomes with FAEES activity)
Source tissue: liver (180 kDa high molecular weight major protein fraction and 60 kDa low molecular weight minor protein fraction in liver microsomes with FAEES activity)
Subunits: trimer (3 * 60000, high molecular weight major protein fraction, SDS-PAGE)
Molecular weight: 60000 Da (low molecular weight minor protein fraction in liver microsomes with FAEES activity, gel filtration); 180000 Da (high molecular weight major protein fraction in liver microsomes with FAEES activity, gel filtration)
pH optimum: 7.4 (assay at)
Temperature optimum: 37 °C (assay at)
pI: 6.1 (180 kDa high molecular weight protein from liver microsomes, isoelectric focusing)
Purification: copurification of FAEES, 2-chloroethyl ester synthase and carboxylesterase activity during each step of purification, FAEES activity: 30.9fold; from liver microsomes, 180 kDa high molecular weight major protein fraction and 60 kDa low molecular weight minor protein fraction

Bora, P.S.; Guruge, B.L.; Miller, D.D.; Chaitman, B.R.; Ruyle, M.S. Purification and characterization of human heart fatty acid ethyl ester synthase/carboxylesterase (1996), J. Mol. Cell. Cardiol., 28, 2027-2032.
Organisms: Homo sapiens
Natural substrates and products: fatty acid + ethanol -> fatty acyl ethyl ester + H2O (FAEES matabolizes ethanol nonoxidatively in those extrahepatic organs most commonly damaged by alcohol abuse, enzyme may play an important role in alcohol-induced cardiomyopathy; product: product has potentially toxic effects)
Substrates and products: fatty acid + ethanol -> fatty acyl ethyl ester + H2O; enzyme forms: enzyme with FAEES and carboxylesterase activity from heart, structurally different from synthase I and III with GST activity and from synthase II without GST activity; oleate + ethanol -> ethyl oleate + H2O
KM: 0.02 mM for oleate (enzyme with FAEES/carboxylesterase activity from heart); 300 mM for ethanol (enzyme with FAEES/carboxylesterase activity from heart)
Localisation: cytosol (enzyme with FAEES/carboxylesterase activity from heart); microsome (enzyme with FAEES/carboxylesterase activity from heart); mitochondrion (enzyme with FAEES/carboxylesterase activity from heart)
Source tissue: heart (enzyme with FAEES/carboxylesterase activity, structurally different from synthase I-III); heart (ventricular myocardium); myocardium (ventricular); myocardium (enzyme with FAEES/carboxylesterase activity, structurally different from synthase I-III)
Subunits: x * 62000, enzyme with FAEES/carboxylesterase activity from heart, SDS-PAGE
Molecular weight: 62000 Da (x * 62000, enzyme with FAEES/carboxylesterase activity from heart, SDS-PAGE)
Purification: 9000fold

Mericle, K.; Kaphalia, B.; Ansari, G.A. Modulation of fatty acid methyl esters in rats pretreated with tri-o-tolyl phosphate (2004), J. Toxicol. Environ. Health, 67, 583-593.
Organisms: Rattus norvegicus
Substrates and products: oleate + ethanol -> ethyl oleate + H2O
Inhibitors (-): tri-o-tolyl phosphate (inhibits about 95% of the enzyme activity in the liver and whole blood of animals treated with tri-o-tolyl phosphate but no inhibition is observed in the pancreas or brown fat)
Source tissue: blood; brown adipose tissue; liver; pancreas
Names used: FAEES

Kaphalia, B.S.; Mericle, K.A.; Ansari, G.A. Mechanism of differential inhibition of hepatic and pancreatic fatty acid ethyl ester synthase by inhibitors of serine-esterases: in vitro and cell culture studies (2004), Toxicol. Appl. Pharmacol., 200, 7-15.
Organisms: Homo sapiens, Rattus norvegicus
Substrates and products: oleate + ethanol -> ethyl oleate + H2O [Homo sapiens, Rattus norvegicus]
Inhibitors (-): 2-(o-cresyl)-4H-1:3:2-benzodioxaphosphoran-2-one [Homo sapiens]; di-p-tolyl-o-(alpha-hydroxy)tolylphosphate [Homo sapiens]; di-p-tolyl-o-(alpha-hydroxy)tolylphosphate or 2-(o-cresyl)-4H-1:3:2-benzodioxaphosphoran-2-onedoes not inhibit [Rattus norvegicus]
Source tissue: AR42J cell (pancreatic tumor cell) [Rattus norvegicus]; Hep-G2 cell [Homo sapiens]
Names used: FAEE synthase [Homo sapiens, Rattus norvegicus]

Bora, P.S.; Kaliappan, S.; Xu, Q.; Kumar, S.; Wang, Y.; Kaplan, H.J.; Bora, N.S. Alcohol linked to enhanced angiogenesis in rat model of choroidal neovascularization (2006), FEBS J., 273, 1403-1414.
Organisms: Rattus norvegicus
Protein: Brown Norway rats
Substrates and products: oleic acid + ethanol -> ethyl oleate
KM: 0.24 mM for oleic acid (37°C); 0.41 mM for ethanol (37°C)
Source tissue: choroid (FAEES activity is increased 4fold in the choroid of alcohol-treated rats compared with controls)
Subunits: monomer (1 * 60000, SDS-PAGE)
Molecular weight: 60000 Da (1 * 60000, SDS-PAGE)
Names used: FAEES

Tseng, Y.; Lin, C.; Tsai, C.; Chou, T.; Hung, C.; Kuo, C.; Lai, S.; Tzeng, Y. Carboxylesterase 2 is a fatty acid ethyl ester synthase (2017), ChemistrySelect, 2, 1516-1520 .
Organisms: Mus musculus
Substrates and products: palmitate + ethanol -> ethyl palmitate + H2O
KM: 898 mM for ethanol (37°C, pH not specified in the publication)
Crystal structure: molecular modeling. The carboxyl group of palmitate is enclosed by the catalytic triad and the diglycine residues. The aliphatic chain is surrounded by several lipophilic residues including Ala152, Leu264, Phe348, Met356, and Met413
Names used: CES2 (cf. EC 3.1.1.1)

De Jong, B.; Siewers, V.; Nielsen, J. Physiological and transcriptional characterization of Saccharomyces cerevisiae engineered for production of fatty acid ethyl esters (2015), FEMS Yeast Res., 16, fov105 .
Organisms: Saccharomyces cerevisiae
Application: synthesis (comparison of three different fatty acid ethyl ester-producing strains of Saccharomyces cerevisiae. Strain CB2I20, with high expression of a heterologous wax ester synthase gene (ws2) and strain BdJ15, containing disruptions of genes DGA1, LRO1, ARE1, ARE2 and POX1, which prevent the conversion of acyl-CoA to sterol esters, triacylglycerides and the degradation to acetyl-CoA, trigger oxidative stress that consequently influences cellular growth. In strain BdJ15 stress is possibly triggered by disabling the buffering capacity of lipid droplets in encapsulating toxic fatty acids such as oleic acid. There is increased demand for NADPH required for the reduction steps in fatty acid biosynthesis)